Lipopolysaccharide biosynthesis in Thermodesulfovibrio yellowstonii (strain ATCC 51303 / DSM 11347 / YP87)

Class: Bacterial outer membrane biogenesis

Member: 3-deoxy-manno-octulosonate cytidylyltransferase, gene kdsB (THEYE_A0011), UniProt B5YGT5, EC 2.7.7.38
  3-deoxy-alpha-D-manno-oct-2-ulosonate + CTP = CMP-3-deoxy-beta-D-manno-octulosonate + diphosphate [RHEA:23448]
  Location: Cytoplasm
  Evidence for the pathway: by sequence model
